A human gene variant entry

## Variations
- mutations; OmimVar: 602519

## Networks
- Epigenetic regulation by Polycomb complexes (nt06523)

## Diseases
- Hao-Fountain syndrome (H02528)

The variant described above: USP7 mutation
KEGG variant 7874v1, Homo sapiens
Type: Loss of function
Gene: USP7  ubiquitin carboxyl-terminal hydrolase 7 isoform 1

## References
- Fountain MD et al. Pathogenic variants in USP7 cause a neurodevelopmental disorder with speech delays, altered behavior, and neurologic anomalies. Genet Med 21:1797-1807 (2019) doi:10.1038/s41436-019-0433-1
